ASNS: pathway-derived functional interactions
Reactome functional interaction network. Organism: Homo sapiens.

- ASNS is acted on by [expression control] ATF3, ATF4.